# CylG protein
KEGG ortholog K11049
Symbol: cylG
